Crtam (MGI:MGI:1859822)
Organism: Mus musculus
Type: Gene Ontology causal activity model

Other statements:
- Crtam (located in plasma membrane) [sequence similarity: PMID 10811014]